EFHD2 (Homo sapiens): relations recorded in Comparative Toxicogenomics Database
This database curates links between chemicals and genes. Its gene-to-gene pairs are inferred by rule, often only because both genes are linked to the same chemical, so the cited papers may not show a direct effect.

EFHD2 has its state changed by ADIPOQ [PMID 19081562, 27156127]; AKR1C3 [PMID 19010312, 20036328, 27156127]; AQP7 [PMID 11972053, 32406909]; AQP9 [PMID 11972053, 19341753, 32406909]; AS3MT [PMID 28537708, 32406909]; BMP15 [PMID 22366471, 27156127]; BMP2 [PMID 23313114, 27156127]; CGA [PMID 19501113, 20378682, 22451503, 27156127]; CGB3 [PMID 8263139, 18191855, 19368227, 20130263, 22429990, 22461451 and 2 more]; CGB5 [PMID 8263139, 18191855, 19368227, 20130263, 22429990, 22461451 and 2 more]; CGB8 [PMID 8263139, 18191855, 19368227, 20130263, 22429990, 22461451 and 2 more]; COMT [PMID 15288375, 27156127]; CTSL [PMID 23968587, 32406909]; CYP19A1 [PMID 9435150, 16024248, 16030167, 16054388, 16569475, 21259292 and 4 more]; CYP1A1 [PMID 27156127, 31374317]; CYP2C19 [PMID 9714305, 27156127]; ESR1 [PMID 16061840, 27156127]; ESRRA [PMID 20351196, 27156127]; FGF8 [PMID 27156127]; FGF9 [PMID 22798350, 27156127]; FSHB [PMID 8263139, 17028438, 18535249, 19081562, 19501113, 22067323 and 12 more]; GDF9 [PMID 22366471, 27156127]; GSTO1 [PMID 16930657, 32406909]; HSD17B1 [PMID 16054388, 18855374, 27156127]; HSD17B12 [PMID 16166196, 17280614, 17641292, 27156127].
EFHD2 has its state changed by HSD17B2 [PMID 16054388, 27156127]; HSD17B4 [PMID 16054388, 27156127]; HSD17B7 [PMID 16054388, 27156127]; IGF1 [PMID 17656051, 19081562, 21239528, 21315524, 22798350, 23152920 and 2 more]; IGF2 [PMID 24055520, 27156127]; LHB [PMID 8263139, 19394185, 23433069, 27156127]; NAMPT [PMID 23315983, 27156127]; OGA; PNP [PMID 12928150, 19248796, 32406909]; PRL [PMID 2943108, 12650681, 27156127]; SLCO1B1 [PMID 16479312, 32406909]; SULT1E1 [PMID 27156127]; TGFB1 [PMID 18635743, 27156127]; TNF [PMID 16030167, 27156127].
EFHD2 is affected by 17beta-estradiol [PMID 27026707, 27156127]; 2-amino-14,16-dimethyloctadecan-3-ol [PMID 32044396]; 5-fluorouracil [PMID 16510598]; Copper [PMID 20971185]; FR900359 [PMID 37730182]; Resveratrol [PMID 23557933]; Selenium [PMID 19244175]; Vitamin E [PMID 19244175]; all-trans-retinoic acid [PMID 23724009, 33167477]; aristolochic acid A [PMID 33212167]; arsenite(3-) [PMID 32406909]; benzo[a]pyrene [PMID 27901495, 32717239]; benzo[a]pyrene diol epoxide I [PMID 19150397]; butan-1-ol [PMID 29432896]; caffeine [PMID 35688186]; carcinogenic agent [PMID 22269147]; cobalt dichloride [PMID 19320972]; copper(II) sulfate [PMID 19549813]; diazinon [PMID 22964155]; doxorubicin [PMID 29803840]; enzyme inhibitor [PMID 23301498]; fulvestrant [PMID 31601247]; hexadecanoic acid [PMID 28073184]; hydralazine [PMID 17183730]; ivermectin [PMID 32959892].
EFHD2 is affected by methyl methanesulfonate [PMID 23649840]; mutagen [PMID 22269147]; nickel atom [PMID 24768652, 25583101]; ozone [PMID 35430440]; ribonucleotide; silicon dioxide [PMID 25895662]; sodium arsenite [PMID 28595984, 34032870]; sunitinib [PMID 31533062]; triclosan [PMID 30510588]; valproic acid [PMID 17183730, 23179753, 25979313].
EFHD2 is in a complex with ESR1; G3BP1.